Organism: Bacillus pumilus SAFR-032
Source: RegPrecise 3
Regulator type: Transcription factor
Regulation mode: activator
Size: 4 genes in 1 operons
Method: comparative genomics reconstruction; positions are relative to the first gene's start codon

Regulated operons:
Operon licB-licC-licA-licH
  Site: TTTCCGCTTCCTAAAGGAAAA at -105 (score 5.7)
  licB (BPUM_3506): PTS system, beta-glucosides-specific IIB component (EC 2.7.1.69); PTS system, cellobiose-specific IIB component (EC 2.7.1.69)
  licC (BPUM_3505): PTS system, beta-glucosides-specific IIC component (EC 2.7.1.69)
  licA (BPUM_3504): PTS system, beta-glucosides-specific IIA component (EC 2.7.1.69)
  licH (BPUM_3503): 6-phospho-beta-glucosidase (EC 3.2.1.86)

Regulon: LicR regulon
Biological process: Beta-glucosides utilization
Effector: HPr, phosphocarrier protein; LicB, lichenan-specific enzyme IIB PTS component
Regulator family: BglG
Regulator locus tag: BPUM_3541, BPUM_3507
Regulog: LicR - Bacillales
